Neurog3 (MGI:MGI:893591)
Organism: Mus musculus
Type: Gene Ontology causal activity model

Annotated activities:
- Neurog3 has DNA-binding transcription factor activity [PMID 16511571]
- Neurog3 acts causally upstream of or within positive regulation of transcription by RNA polymerase II (input Insm1) [PMID 16511571]
- Neurog3 acts causally upstream of or within multicellular organism development [PMID 12080087]
- Neurog3 acts causally upstream of or within epithelial cell differentiation [PMID 12080087]
- Neurog3 acts causally upstream of or within regulation of dendrite morphogenesis (occurs in hippocampal neuron) [PMID 21818269]
Other statements:
- Neurog3 (located in intracellular anatomical structure (part of pancreas)) [PMID 15793245]
- Neurog3 (located in intracellular anatomical structure) [PMID 10868931]
- Neurog3 (located in nucleus) [PMID 12921743]